Organism: Homo sapiens
Source: DisGeNet, disease

Members (124):
1. AMFR, ANKFY1, ANPEP, ANXA2R, APOBEC3B, AQP3, ARID1A, AS3MT, ASAP1, ASXL2, ATM, ATP5F1D, BAP1, BIRC3, BPTF, BRCA2, CALHM1, CCNE1, CDH1, CDKN1A, CDKN2A, CHD6, CLPTM1L, CREBBP, CSF3, CXCL8, CYP4B1, EGFR, ENO2, EOMES, EP300, ERBB3, ERCC2, ERCC4, ESPL1, ESR1, ESR2, FANCA, FANCC, FAS, FBXW8, FERMT2, FGFR3, GGH, GLI1, GPX1, GSTM1, GSTO2, GSTP1, GSTZ1
2. HDAC4, HMGN5, HOXA9, HRAS, IFNA2, IFNB1, IGF1, IGFBP3, IGFBP5, IGSF21, IL2, ISL1, KDM6A, KLF5, KMT2A, KMT2C, KMT2D, KRAS, KRT16, LAMA2, LIG1, LOXL1, LOXL4, MAGEA9B, MAPK15, MDM4, MPO, MT1A, MT2A, MT3, MTHFR, MTOR, MYC, NAT1, NAT2, NCAN, NCOR1, NOTCH1, NOTCH2, NQO1, NRSN1, OR8S1, PABPC1, POLB, POR, PRDM2, PRSS3, PSCA, PSMB2, PTGS2
3. RALGPS1, RASSF1, RB1, RHOA, SLC12A7, SLC19A1, SMC1A, SMC1B, SOD2, SRC, STAG2, TACC3, TBL1XR1, TERT, TFRC, TNF, TP53, TRPV1, TSC1, TYMP, UGT2B7, USP7, VWA3A, YJEFN3

Category: Malignant neoplasm of urinary bladder